Members of one enzyme class:

- thioglycine synthase. glycyl-[methyl-coenzyme M reductase] + hydrogen sulfide + ATP = thioglycyl-[methyl-coenzyme M reductase] + ADP + phosphate
- oxazoline synthase. (1) L-amino acyl-L-seryl-[protein] + ATP = (S,S)-2-(C-substituted-aminomethyl)-4-acyl-2-oxazoline-[protein] + ADP + phosphate + H(+). (2) L-amino acyl-L-threonyl-[protein] + ATP = (S,S)-2-(C-substituted-aminomethyl)-4-acyl-5-methyl-2-oxazoline-[protein] + ADP + phosphate + H(+). (3) L-amino acyl-L-cysteinyl-[protein] + ATP = (1S,4R)-2-(C-substituted-aminomethyl)-4-acyl-2-thiazoline-[protein] + ADP + phosphate + H(+)
- thiazoline synthase. L-amino acyl-L-cysteinyl-[protein] + ATP = (1S,4R)-2-(C-substituted-aminomethyl)-4-acyl-2-thiazoline-[protein] + ADP + phosphate + H(+)

These make up enzyme class EC 6.2.2.-: Ligases > Forming carbon-sulfur bonds > Amide--thiol ligases.
